Rbsn (MGI:MGI:1925537)
GO-CAM causal activity model. Organism: Mus musculus.

Annotated activities:
- Rbsn has small GTPase binding; input Rab5c [physical interaction: PMID 20534488]
- Rbsn has small GTPase binding; input Rab5a [physical interaction: PMID 20534488]